Mechanistic map of PELI1 ubiquitination of RPS3 activating the PI3K/AKT/GSK3B signaling pathway, promoting p53 degradation, and thus facilitating progression in PC
PELI1: key players in the oncogenic characteristics of pancreatic Cancer. Xiaobin Fei, et al. J Exp Clin Cancer Res. 2024;43(NA). PMC10962118, F9

Mechanistic map of PELI1 ubiquitination of RPS3 activating the PI3K/AKT/GSK3β signaling pathway, promoting p53 degradation, and thus facilitating progression in PC. Created by BioRender. (Agreement number: OZ26EQJDYS)

Candidate Homo sapiens genes, from OCR of the figure and alias matching: PELI1, RPS3, MDM2
